Paper: PMC3491070
Pathway figure: Cancer Cell Metabolism: One Hallmark, Many Faces
